Pathway figure: Hypoxia-related signaling pathways enriched by target genes of DE miRNAs in different tissues, including (A) the HIF-1 signaling pathway in heart, and the insulin signaling pathway in (B) muscle and (C) liver
Paper: Comparative microRNA Transcriptomes in Domestic Goats Reveal Acclimatization to High Altitude. Siyuan Feng, et al. Front Genet. 2020;11:809. PMC7411263, FIGURE 6
Possible Homo sapiens genes, matched automatically to the figure's text: TFRC, PLCG1, CAMK2A, PLCG2, CAMK2G, HK1, FLT1, PCK1, PCK2, PI3, AKT3, FOXO1, PDPK1, PIK3CB, FBP1, G6PC3, GYS2, PHKB

Caption: Schematic representation of hypoxia-related signaling pathways enriched by target genes of DE miRNAs in different tissues, including (A) the HIF-1 signaling pathway in heart, and the insulin signaling pathway in (B) muscle and (C) liver. The up and down arrows in red indicate up- and down-regulation, respectively, of DE miRNAs or genes. The clip art of tissues were created on our own.
